P2Y purinoceptor 4 (gene P2RY4, UniProt P51582, HMDBP07860); also called P2P, P2Y4, UNR, Uridine nucleotide receptor

Organism: Homo sapiens
Location: Cell membrane; Multi-pass membrane protein
General function: Involved in G-protein coupled receptor protein signaling pathway
Specific function: Receptor for UTP and UDP coupled to G-proteins that activate a phosphatidylinositol-calcium second messenger system. Not activated by ATP or ADP
Domains: 7tm_1 (PF00001)

Associated metabolites:
Calcium

Gene Ontology:
Component: intrinsic to membrane; integral to membrane; membrane part; cell part
Function: g-protein coupled receptor activity; nucleotide receptor activity, g-protein coupled; purinergic nucleotide receptor activity, g-protein coupled; transmembrane receptor activity; receptor activity; signal transducer activity; molecular transducer activity
Process: g-protein coupled receptor protein signaling pathway; cell surface receptor linked signaling pathway; signaling pathway; signaling

References:
PMID 15489334, PMID 15772651, PMID 8537336, PMID 8537335, PMID 8617367, PMID 11114308